Gdi2 (MGI:MGI:99845)
GO-CAM causal activity model. Organism: Mus musculus.

Annotated activities:
- Gdi2 acts causally upstream of or within small GTPase-mediated signal transduction [physical interaction: PMID 7782346]
- Gdi2 has protein binding; input Rab6a [physical interaction: PMID 7782346]
Other statements:
- Gdi2 (contributes to GTPase activator activity) [direct assay: PMID 7782346]
- Gdi2 (located in Golgi apparatus) [physical interaction: PMID 7642711]